MNXR156354: Exchange reaction for 3-hydroxy-lovastatin acid form in bile

Reaction: 3''-hydroxy-lovastatin acid form (MNXM1091807) [side 1] = 3''-hydroxy-lovastatin acid form (MNXM1091807) [side 2]
Mass and charge balanced. Transport between compartments.
Compounds:
- 3''-hydroxy-lovastatin acid form (MNXM1091807; biggM:3hlvstacid)

The same reaction in each source database:
- BiGG EX_3hlvstacid_e (Exchange reaction for 3-hydroxy-lovastatin acid form in bile): 3''-hydroxy-lovastatin acid form [model boundary] = 3''-hydroxy-lovastatin acid form [extracellular]
